SLD3 (SGD:S000003081)
Organism: Saccharomyces cerevisiae S288C
Type: Gene Ontology causal activity model

Annotated activities:
- SLD3 has chromatin binding [PMID 11296242]
- SLD3 acts in DNA replication [PMID 11296242]
- SLD3 acts in DNA replication initiation [PMID 11296242]
- SLD3 acts in double-strand break repair via break-induced replication [PMID 20516198]
Other statements:
- SLD3 (located in chromatin) [PMID 11296242]
- SLD3 (located in chromosome, centromeric region) [PMID 23746350]
- SLD3 (located in nucleus) [PMID 22842922]
- SLD3 (part of DNA replication preinitiation complex) [PMID 11296242]